# Beta-nerve growth factor (gene NGF, UniProt Q9N2F0, HMDBP13921); also called Beta-NGF

Organism: Gorilla gorilla gorilla
Specific function: Nerve growth factor is important for the development and maintenance of the sympathetic and sensory nervous systems. Extracellular ligand for the NTRK1 and NGFR receptors, activates cellular signaling cascades to regulate neuronal proliferation, differentiation and survival (By similarity). The immature NGF precursor (proNGF) functions as ligand for the heterodimeric receptor formed by SORCS2 and NGFR, and activates cellular signaling cascades that lead to inactivation of RAC1 and/or RAC2, reorganization of the actin cytoskeleton and neuronal growth cone collapse. In contrast to mature NGF, the precursor form (proNGF) promotes neuronal apoptosis (in vitro) (By similarity). Inhibits metalloproteinase-dependent proteolysis of platelet glycoprotein VI (By similarity). Binds lysophosphatidylinositol and lysophosphatidylserine between the two chains of the homodimer. The lipid-bound form promotes histamine relase from mast cells, contrary to the lipid-free form (By similarity).
Domains: NGF (PF00243)

## Pathways
Apoptosis (map04210); Calcium signaling pathway (map04020); Cytokine-cytokine receptor interaction (map04060); Inflammatory mediator regulation of TRP channels (map04750); MAPK signaling pathway (map04010); Neurotrophin signaling pathway (map04722); PI3K-Akt signaling pathway (map04151); Rap1 signaling pathway (map04015); Ras signaling pathway (map04014)

## Associated metabolites
lysophosphatidylinositol

## Gene Ontology
Biological process: memory; neuron projection morphogenesis; transmembrane receptor protein tyrosine kinase signaling pathway; negative regulation of neuron apoptotic process; regulation of neuron differentiation; regulation of synaptic transmission; positive regulation of peptidyl-serine phosphorylation; positive regulation of collateral sprouting; nerve growth factor signaling pathway; nerve development; peripheral nervous system development
Cellular component: endosome lumen; synaptic vesicle; axon; extracellular space; dendrite
Molecular function: lipid binding; nerve growth factor receptor binding; metalloendopeptidase inhibitor activity; growth factor activity; enzyme inhibitor activity

## References
PMID 15014171